Biomass equation in an organism that the file does not name
Subsystem of OptFlux repository model iVW583, a genome-scale metabolic model of an organism that the file does not name. It holds 1 reaction.

reaction | equation | compartment | EC | gene rule | PMID
BIOMASS | 40 ATP + 0.0749 CARBOHYDRATES + 0.036 DNA + 0.1248 PEPTIDOGLYCAN + 0.0273 PHOSPHOLIPID + 0.412 PROTEIN + 0.167 RNA + 0.0182 TAG + 0.0499 TEICH -> 40 ADP + Biomass + 40 PI | cytoplasm | - | - | -